Immunity Depletion, Telomere Imbalance, and Cancer-Associated Metabolism Pathway Aberrations in Intestinal Mucosa upon Short-Term Caloric Restriction
Immunity Depletion, Telomere Imbalance, and Cancer-Associated Metabolism Pathway Aberrations in Intestinal Mucosa upon Short-Term Caloric Restriction. Evan Maestri, et al. Cancers (Basel). 2021 Jul;13(13):3180. PMC8267928, F7

CR induces a network between proteins encoded by DEGs of glutathione, chemical carcinogenesis, and sirtuin signaling pathways. DEGs of glutathione metabolism (purple; mmu00480), chemical carcinogenesis (green; mmu05204), and sirtuin signaling pathways (magenta). Sirtuin signaling regulation has downstream targets in glutathione metabolism (Gstk1, Gsta4, Mgst1, Gstm6) and chemical carcinogenesis (Cyp2b10, Cyp3a44). Black lines indicate molecule relationships. Self-loops were removed for easier visualization of network interactions between molecules. Asterisks on molecules indicates druggable targets: Ppara (aleglitazar, atorvastatin/choline fenofibrate, bezafibrate, clofibrate, docosahexaenoic acid, ezetimibe/fenofibrate/simvastatin, gemfibrozil, NS-220, pemafibrate, TPST-1120, tesaglitazar), Nos2 (GW 273629, N(G)-monomethyl-d-arginine, pimagedine, triflusal), Cyp3a44 (atazanavir/cobicistat/darunavir), Abca1 (probucol), Gss (N-acetyl-l-cysteine), Pfkfb3 (PFK-158). All DEGs encoding these proteins are adjusted p-value < 0.05 at |FC| > 1.5, except Sirt3 with FC-1.38.

Possible Homo sapiens genes, matched automatically to the figure's text: RRM2, GSS, GSTM4, GPX2, GSTM3, WRN, GSTK1, SUV39H1, NDRG1, XRCC5, GSTM2, PFKFB3, GSTA1, GSTA4, MGST1, NQO1, GSTM1, GSTA2, NOS2, MGST2, GSTA3, PPARA, SREBF1, ABCA1, PCK1, MAPK6, PPARGC1A, RBBP8, EPHX1, SIRT3
